YY1AP1: innate immunity interactions
Curated in InnateDB. Organism: Homo sapiens.

- ZNF524 interacts with YY1AP1 (physical association). anti tag coimmunoprecipitation, epithelial cell, embryonic kidney cell line, PMID 26186194